Organism: Homo sapiens
Source: DisGeNet, disease

Members (16):
- AHR, APC, APOE, APP, BDKRB1, CYP1A2, EIF2AK1, FLT3, KRAS, MAPT, MECOM, NOTCH1, NRAS, OCLN, PEPD, PSEN1

Category: Splenomegaly